Ttc5 (MGI:MGI:2683584)
Organism: Mus musculus
Type: Gene Ontology causal activity model

Annotated activities:
- Ttc5 has DNA binding [PMID 22362889]
- Ttc5 has chromatin binding [PMID 22362889]
- Ttc5 acts causally upstream of or within positive regulation of transcription by RNA polymerase II [PMID 22362889]
Other statements:
- Ttc5 (located in cytoplasm) [PMID 22362889]
- Ttc5 (located in nucleus) [PMID 22362889]